Proposed cannabinoid biosynthetic pathway, leading to the two major phytocannabinoids, THC and CBD
Bioengineering of the Marine Diatom Phaeodactylum tricornutum with Cannabis Genes Enables the Production of the Cannabinoid Precursor, Olivetolic Acid. Fatima Awwad, et al. Int J Mol Sci. 2023 Dec;24(23). PMC10706280, F1

The proposed cannabinoid biosynthetic pathway, leading to the two major phytocannabinoids, THC and CBD. Enzymes are shown in blue. Bolded arrows represent an enzymatic reaction, whereas the dotted arrows represent non-enzymatic (heat or light) decarboxylation

Text mining of the figure suggests these Homo sapiens genes: COA5, CDC42, CTSL, NLN, LYPLA2P1, OPN1MW
